Relations of Homo sapiens UCMA in Comparative Toxicogenomics Database, through Pathway Commons

UCMA is affected by Resveratrol [PMID 23557933]; benzo[a]pyrene [PMID 22316170, 27901495]; propanal [PMID 26079696]; valproic acid [PMID 29154799].